hsa-miR-374c-5p
Homo sapiens, DIANA-TarBase

Experimentally supported targets (28):
- ADAM9 (ADAM metallopeptidase domain 9)
- ANKRD42 (ankyrin repeat domain 42)
- ARPP19 (cAMP regulated phosphoprotein 19)
- BTLA (B and T lymphocyte associated)
- CCND2 (cyclin D2)
- DBR1 (debranching RNA lariats 1)
- FBXO11 (F-box protein 11)
- GATM (glycine amidinotransferase)
- IGSF10 (immunoglobulin superfamily member 10)
- INO80D (INO80 complex subunit D)
- LNPEP (leucyl and cystinyl aminopeptidase)
- MSN (moesin)
- NCK1 (NCK adaptor protein 1)
- PCNX1 (pecanex 1)
- PFKP (phosphofructokinase, platelet)
- RGS1 (regulator of G protein signaling 1)
- RP2 (RP2 activator of ARL3 GTPase)
- SLC12A6 (solute carrier family 12 member 6)
- STAT1 (signal transducer and activator of transcription 1)
- STK26 (serine/threonine kinase 26)
- TMEM245 (transmembrane protein 245)
- TXNRD1 (thioredoxin reductase 1)
- VANGL2 (VANGL planar cell polarity protein 2)
- WASHC5 (WASH complex subunit 5)
- ZBTB44 (zinc finger and BTB domain containing 44)
- ZFP36L1 (ZFP36 like 1 zinc finger CCCH-type)
- ZHX1 (zinc fingers and homeoboxes 1)
- ZXDA (zinc finger X-linked duplicated A)
